Acp5 (MGI:MGI:87883)
GO-CAM causal activity model. Organism: Mus musculus.

Annotated activities:
- Acp5 has acid phosphatase activity; occurs in osteoclast [mutant phenotype: PMID 8898228]
- Acp5 has acid phosphatase activity; occurs in peritoneal macrophage [mutant phenotype: PMID 11168643]
- Acp5 has acid phosphatase activity [direct assay: PMID 9308894]
- Acp5 acts causally upstream of or within response to lipopolysaccharide (occurs in peritoneal macrophage) [mutant phenotype: PMID 11168643]
- Acp5 acts causally upstream of or within negative regulation of nitric oxide biosynthetic process [mutant phenotype: PMID 11168643]
- Acp5 acts causally upstream of or within negative regulation of superoxide anion generation [mutant phenotype: PMID 11168643]
- Acp5 acts causally upstream of or within negative regulation of interleukin-12 production [mutant phenotype: PMID 11168643]
- Acp5 acts causally upstream of or within dephosphorylation [direct assay: PMID 9308894]
- Acp5 acts causally upstream of or within negative regulation of tumor necrosis factor production [mutant phenotype: PMID 11168643]
- Acp5 acts causally upstream of or within response to cytokine (occurs in bone marrow; occurs in macrophage) [direct assay: PMID 8200916]
- Acp5 acts causally upstream of or within defense response to Gram-positive bacterium (input Staphylococcus aureus) [mutant phenotype: PMID 11168643]
- Acp5 acts causally upstream of or within bone morphogenesis [mutant phenotype: PMID 8898228]
- Acp5 acts causally upstream of or within negative regulation of inflammatory response [mutant phenotype: PMID 11168643]
- Acp5 acts causally upstream of or within bone resorption [mutant phenotype: PMID 8898228]
- Acp5 acts causally upstream of or within negative regulation of interleukin-1 beta production [mutant phenotype: PMID 11168643]
Other statements:
- Acp5 (located in lysosome (part of peritoneal macrophage)) [direct assay: PMID 11168643]
- Acp5 (located in lysosome) [mutant phenotype: PMID 11731469]